Anatomical Therapeutic Chemical (ATC) Classification (part 9 of 15)
KEGG BRITE hierarchy br08303

## L ANTINEOPLASTIC AND IMMUNOMODULATING AGENTS
        D08386 Pirarubicin hydrochloride
      L01DB09 Valrubicin
        D02697 Valrubicin (USP/INN)
      L01DB10 Amrubicin [DG:DG00703]
        D08854 Amrubicin (USAN/INN)
        D07100 Amrubicin hydrochloride (JAN/USAN)
      L01DB11 Pixantrone [DG:DG00704]
        D05522 Pixantrone (USAN/INN)
        D09654 Pixantrone dimaleate (USAN)
    L01DC Other cytotoxic antibiotics
      L01DC01 Bleomycin [DG:DG00705]
        D07535 Bleomycin (INN)
        D02177 Bleomycin sulfate (JP19/USP)
        D03229 Bleomycin hydrochloride (JP19)
      L01DC02 Plicamycin
        D00468 Plicamycin (USAN/INN)
      L01DC03 Mitomycin
        D00208 Mitomycin (USP/INN)
      L01DC04 Ixabepilone
        D04645 Ixabepilone (JAN/USAN/INN)
      L01DC05 Utidelone
  L01E PROTEIN KINASE INHIBITORS
    L01EA BCR-ABL tyrosine kinase inhibitors [DG:DG03161]
      L01EA01 Imatinib [DG:DG00710]
        D08066 Imatinib (INN)
        D01441 Imatinib mesylate (USAN)
      L01EA02 Dasatinib [DG:DG00714]
        D03658 Dasatinib (JAN/INN)
        D06414 Dasatinib (USAN)
        D12609 Dasatinib laurylsulfate (USAN)
      L01EA03 Nilotinib [DG:DG00716]
        D08953 Nilotinib (USAN/INN)
        D06413 Nilotinib hydrochloride hydrate (JAN)
        D12444 Nilotinib hydrochloride dihydrate (JAN)
        D12854 Nilotinib laurylsulfate (USAN)
        D13008 Nilotinib D-tartrate (USAN)
        D13308 Nilotinib butanedisulfonate (USAN)
      L01EA04 Bosutinib [DG:DG00718]
        D03252 Bosutinib (USAN)
        D09728 Bosutinib hydrate (JAN)
      L01EA05 Ponatinib [DG:DG00722]
        D09950 Ponatinib (USAN/INN)
        D09951 Ponatinib hydrochloride (JAN/USAN)
      L01EA06 Asciminib [DG:DG03004]
        D11403 Asciminib (USAN/INN)
        D11404 Asciminib hydrochloride (JAN/USAN)
    L01EB Epidermal growth factor receptor (EGFR) tyrosine kinase inhibitors [DG:DG03162]
      L01EB01 Gefitinib
        D01977 Gefitinib (JP19/USAN/INN)
      L01EB02 Erlotinib [DG:DG00711]
        D07907 Erlotinib (INN)
        D04023 Erlotinib hydrochloride (JAN/USAN)
      L01EB03 Afatinib [DG:DG00717]
        D09724 Afatinib (USAN/INN)
        D09733 Afatinib dimaleate (USAN)
      L01EB04 Osimertinib
        D10766 Osimertinib mesylate (USAN)
      L01EB05 Rociletinib
        D10858 Rociletinib (USAN/INN)
      L01EB06 Olmutinib [DG:DG02916]
        D10859 Olmutinib (USAN/INN)
        D11115 Olmutinib hydrochloride (USAN)
      L01EB07 Dacomitinib [DG:DG01793]
        D09883 Dacomitinib (INN)
        D10514 Dacomitinib (USAN)
      L01EB08 Icotinib
        D11251 Icotinib
      L01EB09 Lazertinib [DG:DG03205]
        D11980 Lazertinib (USAN/INN)
        D12245 Lazertinib mesylate (USAN)
      L01EB10 Mobocertinib [DG:DG03148]
        D12001 Mobocertinib (USAN/INN)
        D11969 Mobocertinib succinate (JAN)
      L01EB11 Aumolertinib [DG:DG03209]
        D12258 Aumolertinib (USAN/INN)
        D12259 Aumolertinib mesylate (USAN)
      L01EB12 Firmonertinib [DG:DG03322]
        D12956 Firmonertinib (USAN/INN)
        D12957 Firmonertinib mesylate (USAN)
    L01EC B-Raf serine-threonine kinase (BRAF) inhibitors [DG:DG03159]
      L01EC01 Vemurafenib
        D09996 Vemurafenib (JAN/USAN/INN)
      L01EC02 Dabrafenib [DG:DG00721]
        D10064 Dabrafenib (USAN)
        D10104 Dabrafenib mesylate (USAN)
      L01EC03 Encorafenib
        D11053 Encorafenib (JAN/USAN/INN)
      L01EC04 Tovorafenib
        D12291 Tovorafenib (JAN/USAN/INN)
    L01ED Anaplastic lymphoma kinase (ALK) inhibitors [DG:DG03136]
      L01ED01 Crizotinib
        D09731 Crizotinib (JAN/USAN/INN)
      L01ED02 Ceritinib
        D10551 Ceritinib (JAN/USAN/INN)
      L01ED03 Alectinib [DG:DG01625]
        D10542 Alectinib (USAN/INN)
        D10450 Alectinib hydrochloride (JAN)
      L01ED04 Brigatinib
        D10866 Brigatinib (JAN/USAN)
      L01ED05 Lorlatinib
        D11012 Lorlatinib (JAN/USAN/INN)
    L01EE Mitogen-activated protein kinase (MEK) inhibitors [DG:DG03137]
      L01EE01 Trametinib [DG:DG00723]
        D10175 Trametinib (USAN)
        D10176 Trametinib dimethyl sulfoxide (JAN/USAN)
      L01EE02 Cobimetinib [DG:DG01825]
        D10405 Cobimetinib (USAN/INN)
        D10615 Cobimetinib fumarate (USAN)
      L01EE03 Binimetinib
        D10604 Binimetinib (JAN/USAN/INN)
      L01EE04 Selumetinib [DG:DG01414]
        D09666 Selumetinib (USAN/INN)
        D10024 Selumetinib sulfate (JAN/USAN)
      L01EE05 Mirdametinib
        D11675 Mirdametinib (USAN)
      L01EE06 Tunlametinib
        D13236 Tunlametinib (INN)
    L01EF Cyclin-dependent kinase (CDK) inhibitors [DG:DG03138]
      L01EF01 Palbociclib [DG:DG01831]
        D10372 Palbociclib (JAN/USAN)
        D10652 Palbociclib isethionate (USAN)
      L01EF02 Ribociclib [DG:DG02084]
        D10883 Ribociclib (USAN/INN)
        D10979 Ribociclib succinate (USAN)
      L01EF03 Abemaciclib
        D10688 Abemaciclib (JAN/USAN/INN)
    L01EG Mammalian target of rapamycin (mTOR) kinase inhibitors [DG:DG01597]
      L01EG01 Temsirolimus
        D06068 Temsirolimus (JAN/USAN/INN)
      L01EG02 Everolimus
        D02714 Everolimus (JAN/USAN/INN)
      L01EG03 Ridaforolimus
        D08900 Ridaforolimus (JAN/USAN/INN)
      L01EG04 Sirolimus
        D00753 Sirolimus (JAN/USAN/INN)
    L01EH Human epidermal growth factor receptor 2 (HER2) tyrosine kinase inhibitors [DG:DG03158]
      L01EH01 Lapatinib [DG:DG00715]
        D08108 Lapatinib (INN)
        D04024 Lapatinib ditosylate (USAN)
      L01EH02 Neratinib [DG:DG02303]
        D08950 Neratinib (USAN/INN)
        D10898 Neratinib maleate
      L01EH03 Tucatinib [DG:DG03240]
        D11141 Tucatinib (USAN/INN)
        D12442 Tucatinib ethanolate (JAN)
      L01EH04 Zongertinib
        D12879 Zongertinib (JAN/USAN/INN)
      L01EH05 Mifanertinib
        D13235 Mifanertinib (INN)
      L01EH06 Sevabertinib [DG:DG03348]
        D13098 Sevabertinib (USAN)
        D13116 Sevabertinib hydrate (JAN)
    L01EJ Janus-associated kinase (JAK) inhibitors
      L01EJ01 Ruxolitinib [DG:DG00719]
        D09959 Ruxolitinib (USAN/INN)
        D09960 Ruxolitinib phosphate (JAN/USAN)
      L01EJ02 Fedratinib [DG:DG02968]
        D10630 Fedratinib (USAN/INN)
        D11296 Fedratinib hydrochloride (USAN)
      L01EJ03 Pacritinib
        D11768 Pacritinib (USAN/INN)
      L01EJ04 Momelotinib [DG:DG01366]
        D10315 Momelotinib (USAN/INN)
        D10358 Momelotinib dihydrochloride (USAN)
        D10889 Momelotinib hydrochloride hydrate (JAN)
    L01EK Vascular endothelial growth factor receptor (VEGFR) tyrosine kinase inhibitors
      L01EK01 Axitinib
        D03218 Axitinib (JAN/USAN)
      L01EK02 Cediranib [DG:DG01360]
        D08881 Cediranib (USAN/INN)
        D08883 Cediranib maleate (JAN/USAN)
      L01EK03 Tivozanib [DG:DG01375]
        D09683 Tivozanib (USAN/INN)
        D10190 Tivozanib hydrochloride (USAN)
      L01EK04 Fruquintinib
        D11977 Fruquintinib (JAN/USAN)
      L01EK05 Rivoceranib [DG:DG02966]
        D11288 Rivoceranib (USAN/INN)
        D11289 Rivoceranib mesylate (USAN)
    L01EL Bruton's tyrosine kinase (BTK) inhibitors [DG:DG02022]
      L01EL01 Ibrutinib
        D10223 Ibrutinib (JAN/USAN)
      L01EL02 Acalabrutinib [DG:DG03089]
        D10893 Acalabrutinib (JAN/USAN/INN)
        D11720 Acalabrutinib maleate (USAN)
        D12704 Acalabrutinib maleate hydrate (JAN)
      L01EL03 Zanubrutinib
        D11422 Zanubrutinib (JAN/USAN/INN)
      L01EL04 Orelabrutinib
        D12160 Orelabrutinib (USAN/INN)
      L01EL05 Pirtobrutinib
        D12050 Pirtobrutinib (JAN/USAN)
      L01EL06 Tirabrutinib [DG:DG03266]
        D12594 Tirabrutinib (USAN/INN)
        D11070 Tirabrutinib hydrochloride (JAN/USAN)
    L01EM Phosphatidylinositol-3-kinase (Pi3K) inhibitors [DG:DG03139]
      L01EM01 Idelalisib
        D10560 Idelalisib (JAN/USAN/INN)
      L01EM02 Copanlisib [DG:DG01926]
        D10867 Copanlisib (USAN/INN)
        D10797 Copanlisib hydrochloride (USAN)
        D10798 Copanlisib hydrochloride hydrate (JAN)
      L01EM03 Alpelisib
        D11011 Alpelisib (JAN/USAN/INN)
      L01EM04 Duvelisib [DG:DG03073]
        D10555 Duvelisib (USAN/INN)
        D11658 Duvelisib hydrate (JAN)
      L01EM05 Parsaclisib [DG:DG03025]
        D11437 Parsaclisib (USAN/INN)
        D11506 Parsaclisib hydrochloride (JAN/USAN)
      L01EM06 Inavolisib
        D11942 Inavolisib (USAN/INN)
    L01EN Fibroblast growth factor receptor (FGFR) tyrosine kinase inhibitors
      L01EN01 Erdafitinib
        D10927 Erdafitinib (JAN/USAN/INN)
      L01EN02 Pemigatinib
        D11417 Pemigatinib (JAN/USAN/INN)
      L01EN03 Infigratinib [DG:DG03062]
        D11589 Infigratinib (USAN/INN)
        D11611 Infigratinib phosphate (USAN)
      L01EN04 Futibatinib
        D11725 Futibatinib (JAN/USAN/INN)
    L01EP Cellular-mesenchymal-epithelial transition factor (c-MET) kinase inhibitors
      L01EP01 Capmatinib [DG:DG02081]
        D10696 Capmatinib (USAN/INN)
        D10891 Capmatinib hydrochloride (USAN)
      L01EP02 Tepotinib [DG:DG03087]
        D11717 Tepotinib (USAN/INN)
        D11073 Tepotinib hydrochloride (USAN)
      L01EP03 Savolitinib
        D11139 Savolitinib (JAN/USAN/INN)
    L01EX Other protein kinase inhibitors
      L01EX01 Sunitinib [DG:DG00712]
        D08552 Sunitinib (INN)
        D06402 Sunitinib malate (JAN/USAN)
      L01EX02 Sorafenib [DG:DG00713]
        D08524 Sorafenib (USAN/INN)
        D06272 Sorafenib tosylate (USAN)
      L01EX03 Pazopanib
        D05380 Pazopanib hydrochloride (JAN/USAN)
      L01EX04 Vandetanib
        D06407 Vandetanib (JAN/USAN/INN)
      L01EX05 Regorafenib [DG:DG00720]
        D10138 Regorafenib (USAN/INN)
        D10137 Regorafenib hydrate (JAN)
      L01EX06 Masitinib
        D10229 Masitinib (INN)
      L01EX07 Cabozantinib [DG:DG01670]
        D10062 Cabozantinib (USAN)
        D10095 Cabozantinib s-malate (USAN)
        D13256 Cabozantinib laurylsulfate (USAN)
      L01EX08 Lenvatinib [DG:DG01362]
        D09919 Lenvatinib (USAN/INN)
        D09920 Lenvatinib mesylate (USAN)
      L01EX09 Nintedanib [DG:DG01374]
        D10481 Nintedanib (USAN/INN)
        D10396 Nintedanib esylate (USAN)
      L01EX10 Midostaurin
        D05029 Midostaurin (JAN/USAN/INN)
      L01EX11 Quizartinib [DG:DG01364]
        D09955 Quizartinib (USAN/INN)
        D09956 Quizartinib dihydrochloride (USAN)
      L01EX12 Larotrectinib [DG:DG02923]
        D11137 Larotrectinib (USAN/INN)
        D11138 Larotrectinib sulfate (JAN/USAN)
      L01EX13 Gilteritinib [DG:DG01948]
        D10709 Gilteritinib (USAN/INN)
        D10800 Gilteritinib fumarate (JAN/USAN)
      L01EX14 Entrectinib
        D10926 Entrectinib (JAN/USAN/INN)
      L01EX15 Pexidartinib [DG:DG02960]
        D11270 Pexidartinib (USAN/INN)
        D11271 Pexidartinib hydrochloride (JAN/USAN)
      L01EX18 Avapritinib
        D11279 Avapritinib (USAN/INN)
      L01EX19 Ripretinib
        D11353 Ripretinib (JAN/USAN)
      L01EX22 Selpercatinib
        D11713 Selpercatinib (JAN/USAN/INN)
      L01EX23 Pralsetinib [DG:DG03223]
        D11712 Pralsetinib (USAN/INN)
        D12354 Pralsetinib hydrate (JAN)
      L01EX24 Surufatinib
        D11885 Surufatinib (USAN/INN)
      L01EX25 Umbralisib [DG:DG02988]
        D11322 Umbralisib (USAN/INN)
        D11323 Umbralisib tosylate (USAN)
      L01EX26 Sitravatinib [DG:DG03045]
        D11140 Sitravatinib (USAN/INN)
        D11541 Sitravatinib malate (USAN)
      L01EX27 Capivasertib
        D11371 Capivasertib (JAN/USAN)
      L01EX28 Repotrectinib
        D11454 Repotrectinib (JAN/USAN)
      L01EX29 Vimseltinib [DG:DG03359]
        D12238 Vimseltinib (USAN/INN)
        D13166 Vimseltinib dihydrate
  L01F MONOCLONAL ANTIBODIES AND ANTIBODY DRUG CONJUGATES
    L01FA CD20 (Clusters of Differentiation 20) inhibitors
      L01FA01 Rituximab
        D02994 Rituximab (USAN/INN)
        D11393 Rituximab and hyaluronidase
      L01FA02 Ofatumumab
        D09314 Ofatumumab (USAN/INN)
      L01FA03 Obinutuzumab
        D09321 Obinutuzumab (USAN/INN)
    L01FB CD22 (Clusters of Differentiation 22) inhibitors
      L01FB01 Inotuzumab ozogamicin
        D08933 Inotuzumab ozogamicin (USAN/INN)
      L01FB02 Moxetumomab pasudotox
        D09932 Moxetumomab pasudotox (USAN/INN)
    L01FC CD38 (Clusters of Differentiation 38) inhibitors
      L01FC01 Daratumumab
        D10777 Daratumumab (USAN)
        D11967 Daratumumab and hyaluronidase
      L01FC02 Isatuximab
        D11050 Isatuximab (USAN/INN)
    L01FD HER2 (Human Epidermal Growth Factor Receptor 2) inhibitors
      L01FD01 Trastuzumab
        D03257 Trastuzumab (USAN/INN)
        D11560 Trastuzumab and hyaluronidase
      L01FD02 Pertuzumab
        D05446 Pertuzumab (USAN/INN)
      L01FD03 Trastuzumab emtansine
        D09980 Trastuzumab emtansine (USAN/INN)
      L01FD04 Trastuzumab deruxtecan
        D11529 Trastuzumab deruxtecan (USAN/INN)
      L01FD05 Trastuzumab duocarmazine
        D11375 Trastuzumab duocarmazine (USAN/INN)
      L01FD06 Margetuximab
        D10446 Margetuximab (USAN/INN)
      L01FD07 Zanidatamab
        D12011 Zanidatamab (USAN/INN)
    L01FE EGFR (Epidermal Growth Factor Receptor) inhibitors
      L01FE01 Cetuximab
        D03455 Cetuximab (USAN/INN)
      L01FE02 Panitumumab
        D05350 Panitumumab (USAN/INN)
      L01FE03 Necitumumab
        D10018 Necitumumab (USAN/INN)
    L01FF PD-1/PD-L1 (Programmed cell death protein 1/death ligand 1) inhibitors
      L01FF01 Nivolumab
        D10316 Nivolumab (USAN/INN)
      L01FF02 Pembrolizumab
        D10574 Pembrolizumab (USAN)
        D13168 Pembrolizumab and berahyaluronidase alfa
      L01FF03 Durvalumab
        D10808 Durvalumab (USAN/INN)
      L01FF04 Avelumab
        D10817 Avelumab (USAN/INN)
      L01FF05 Atezolizumab
        D10773 Atezolizumab (USAN/INN)
      L01FF06 Cemiplimab
        D11108 Cemiplimab (USAN)
      L01FF07 Dostarlimab
        D11366 Dostarlimab (USAN)
      L01FF08 Prolgolimab
      L01FF09 Tislelizumab
        D11487 Tislelizumab (USAN/INN)
      L01FF10 Retifanlimab
        D11827 Retifanlimab (USAN)
      L01FF11 Sugemalimab
        D12750 Sugemalimab (INN)
      L01FF12 Serplulimab
        D12751 Serplulimab (USAN/INN)
      L01FF13 Toripalimab
        D12202 Toripalimab (USAN/INN)
      L01FF14 Camrelizumab
        D13234 Camrelizumab (INN)
      L01FF15 Envafolimab
        D13233 Envafolimab (INN)
      L01FF16 Sasanlimab
        D12839 Sasanlimab (USAN/INN)
    L01FG VEGF/VEGFR (Vascular Endothelial Growth Factor / -Receptor) inhibitors
      L01FG01 Bevacizumab
        D06409 Bevacizumab (USAN)
      L01FG02 Ramucirumab
        D09371 Ramucirumab (USAN)
    L01FX Other monoclonal antibodies and antibody drug conjugates
      L01FX01 Edrecolomab
        D03958 Edrecolomab (USAN/INN)
      L01FX02 Gemtuzumab ozogamicin
        D03259 Gemtuzumab ozogamicin (USAN)
      L01FX03 Catumaxomab
        D09207 Catumaxomab (INN)
      L01FX04 Ipilimumab
        D04603 Ipilimumab (USAN/INN)
      L01FX05 Brentuximab vedotin
        D09587 Brentuximab vedotin (USAN/INN)
      L01FX06 Dinutuximab beta
        D10559 Dinutuximab (USAN/INN)
      L01FX07 Blinatumomab
        D09325 Blinatumomab (USAN/INN)
      L01FX08 Elotuzumab
        D09337 Elotuzumab (USAN)
      L01FX09 Mogamulizumab
        D09761 Mogamulizumab (USAN)
      L01FX10 Olaratumab
        D09939 Olaratumab (USAN/INN)
      L01FX11 Bermekimab
        D11253 Bermekimab (USAN)
      L01FX12 Tafasitamab
        D11601 Tafasitamab (USAN/INN)
      L01FX13 Enfortumab vedotin
        D11525 Enfortumab vedotin (USAN)
      L01FX14 Polatuzumab vedotin
        D10761 Polatuzumab vedotin (USAN)
      L01FX15 Belantamab mafodotin
        D11595 Belantamab mafodotin (USAN)
      L01FX16 Oportuzumab monatox
        D11913 Oportuzumab monatox (USAN)
      L01FX17 Sacituzumab govitecan
        D10985 Sacituzumab govitecan (USAN/INN)
      L01FX18 Amivantamab
        D11894 Amivantamab (USAN/INN)
        D13229 Amivantamab (genetical recombination) and vorhyaluronidase alfa (genetical recombination)
      L01FX19 Sabatolimab
        D12164 Sabatolimab (USAN/INN)
      L01FX20 Tremelimumab
        D06657 Tremelimumab (USAN/INN)
      L01FX21 Naxitamab
        D11416 Naxitamab (USAN)
      L01FX22 Loncastuximab tesirine
        D11338 Loncastuximab tesirine (USAN)
      L01FX23 Tisotumab vedotin
        D11814 Tisotumab vedotin (USAN/INN)
      L01FX24 Teclistamab
        D12177 Teclistamab (USAN/INN)
      L01FX25 Mosunetuzumab
        D11463 Mosunetuzumab (USAN/INN)
      L01FX26 Mirvetuximab soravtansine
        D10954 Mirvetuximab soravtansine (USAN/INN)
      L01FX27 Epcoritamab
        D12368 Epcoritamab (USAN/INN)
      L01FX28 Glofitamab
        D11833 Glofitamab (USAN/INN)
      L01FX29 Talquetamab
        D12180 Talquetamab (USAN/INN)
      L01FX31 Zolbetuximab
        D11527 Zolbetuximab (USAN/INN)
      L01FX32 Elranatamab
        D12058 Elranatamab (USAN)
      L01FX33 Tarlatamab
        D12234 Tarlatamab (USAN)
      L01FX34 Odronextamab
        D11534 Odronextamab (USAN)
      L01FX35 Datopotamab deruxtecan
        D12359 Datopotamab deruxtecan (USAN/INN)
      L01FX36 Patritumab deruxtecan
        D12184 Patritumab deruxtecan (USAN/INN)
      L01FX37 Linvoseltamab
        D12222 Linvoseltamab (USAN)
      L01FX38 Ifinatamab deruxtecan
        D12753 Ifinatamab deruxtecan (USAN/INN)
      L01FX39 Bemarituzumab
        D13029 Bemarituzumab (USAN/INN)
    L01FY Combinations of monoclonal antibodies and antibody drug conjugates
      L01FY01 Pertuzumab and trastuzumab
        D11934 Pertuzumab, trastuzumab and hyaluronidase
      L01FY02 Nivolumab and relatlimab
        D12334 Nivolumab and relatlimab
      L01FY03 Prolgolimab and nurulimab
  L01X OTHER ANTINEOPLASTIC AGENTS
    L01XA Platinum compounds [DG:DG01679]
      L01XA01 Cisplatin
        D00275 Cisplatin (JP19/USP/INN)
      L01XA02 Carboplatin
        D01363 Carboplatin (JP19/USP/INN)
      L01XA03 Oxaliplatin
        D01790 Oxaliplatin (JP19/USP/INN)
      L01XA04 Satraplatin
        D05807 Satraplatin (USAN/INN)
      L01XA05 Polyplatillen
        C18159 Polyplatillen
    L01XB Methylhydrazines
      L01XB01 Procarbazine [DG:DG00706]
        D08423 Procarbazine (INN)
        D00478 Procarbazine hydrochloride (JP19/USP)
    L01XD Sensitizers used in photodynamic/radiation therapy
      L01XD01 Porfimer sodium
        D03327 Porfimer sodium (JAN/USAN/INN)
      L01XD03 Methyl aminolevulinate [DG:DG00707]
        D08204 Methyl aminolevulinate
        D04988 Methyl aminolevulinate hydrochloride (USAN)
      L01XD04 Aminolevulinic acid [DG:DG00708]
        D07567 Aminolevulinic acid
        D02908 Aminolevulinic acid hydrochloride (JAN/USAN)
      L01XD05 Temoporfin
        D06066 Temoporfin (USAN/INN)
      L01XD06 Efaproxiral [DG:DG00709]
        D03961 Efaproxiral (USAN/INN)
        D03962 Efaproxiral sodium (USAN)
      L01XD07 Padeliporfin
        D10973 Padeliporfin (USAN/INN)
    L01XF Retinoids for cancer treatment
      L01XF01 Tretinoin [DG:DG00433]
        D00094 Tretinoin (JAN/USP/INN)
        D01516 Tretinoin tocoferil (JAN)
      L01XF02 Alitretinoin
        D02815 Alitretinoin (USAN)
      L01XF03 Bexarotene
        D03106 Bexarotene (JAN/USAN/INN)
    L01XG Proteasome inhibitors [DG:DG03134]
      L01XG01 Bortezomib [DG:DG03219]
        D03150 Bortezomib (JAN/USAN/INN)
        D12311 Bortezomib hydrate (JAN)
      L01XG02 Carfilzomib
        D08880 Carfilzomib (JAN/USAN/INN)
      L01XG03 Ixazomib [DG:DG01269]
        D10130 Ixazomib (USAN)
        D10131 Ixazomib citrate (JAN/USAN)
    L01XH Histone deacetylase (HDAC) inhibitors [DG:DG03133]
      L01XH01 Vorinostat
        D06320 Vorinostat (JAN/USAN)
      L01XH02 Romidepsin
        D06637 Romidepsin (JAN/USAN/INN)
      L01XH03 Panobinostat [DG:DG01403]
        D10319 Panobinostat (USAN/INN)
        D10019 Panobinostat lactate (JAN)
      L01XH04 Belinostat
        D08870 Belinostat (USAN/INN)
      L01XH05 Entinostat
        D09338 Entinostat (JAN/USAN/INN)
      L01XH06 Tucidinostat
        D10993 Tucidinostat (JAN/USAN/INN)
      L01XH07 Resminostat
        D13021 Resminostat (INN)
    L01XJ Hedgehog pathway inhibitors [DG:DG01566]
      L01XJ01 Vismodegib
        D09992 Vismodegib (USAN/INN)
      L01XJ02 Sonidegib [DG:DG01854]
        D10119 Sonidegib (USAN/INN)
        D10729 Sonidegib phosphate (USAN)
      L01XJ03 Glasdegib [DG:DG02912]
        D10636 Glasdegib (USAN/INN)
        D11107 Glasdegib maleate (JAN)
    L01XK Poly (ADP-ribose) polymerase (PARP) inhibitors [DG:DG02942]
      L01XK01 Olaparib
        D09730 Olaparib (JAN/USAN/INN)
      L01XK02 Niraparib [DG:DG03120]
        D10140 Niraparib (USAN)
        D11895 Niraparib tosylate (USAN)
      L01XK03 Rucaparib [DG:DG01864]
        D10079 Rucaparib (USAN/INN)
        D10157 Rucaparib phosphate (USAN)
        D10982 Rucaparib camsylate (USAN)
      L01XK04 Talazoparib [DG:DG01865]
        D10732 Talazoparib (USAN/INN)
        D10733 Talazoparib tosylate (USAN)
      L01XK05 Veliparib
        D09692 Veliparib (JAN/USAN/INN)
      L01XK06 Pamiparib
        D11426 Pamiparib (USAN/INN)
      L01XK07 Senaparib
        D13232 Senaparib (INN)
      L01XK52 Niraparib and abiraterone
        D12653 Niraparib and abiraterone
    L01XL Antineoplastic cell and gene therapy
      L01XL01 Sitimagene ceradenovec
        D09217 Sitimagene ceradenovec (INN)
      L01XL02 Talimogene laherparepvec
        D09966 Talimogene laherparepvec (USAN)
      L01XL03 Axicabtagene ciloleucel
        D11144 Axicabtagene ciloleucel (USAN)
      L01XL04 Tisagenlecleucel
        D11386 Tisagenlecleucel-T (USAN)
      L01XL05 Ciltacabtagene autoleucel
        D12315 Ciltacabtagene autoleucel (USAN/INN)
      L01XL06 Brexucabtagene autoleucel
        D11880 Brexucabtagene autoleucel (USAN)
      L01XL07 Idecabtagene vicleucel
        D11556 Idecabtagene vicleucel (USAN)
      L01XL08 Lisocabtagene maraleucel
        D11990 Lisocabtagene maraleucel (USAN/INN)
      L01XL09 Tabelecleucel
        D11146 Tabelecleucel (USAN)
      L01XL10 Nadofaragene firadenovec
        D12531 Nadofaragene firadenovec (USAN/INN)
      L01XL11 Lifileucel
        D12833 Lifileucel (USAN/INN)
      L01XL12 Obecabtagene autoleucel
        D13022 Obecabtagene autoleucel (USAN/INN)
    L01XM Isocitrate dehydrogenase (IDH) inhibitors [DG:DG03328]
      L01XM01 Enasidenib [DG:DG02837]
        D10901 Enasidenib (USAN/INN)
        D11044 Enasidenib mesylate (USAN)
      L01XM02 Ivosidenib
        D11090 Ivosidenib (JAN/USAN/INN)
      L01XM03 Olutasidenib
        D12483 Olutasidenib (JAN/USAN/INN)
      L01XM04 Vorasidenib [DG:DG03113]
        D11834 Vorasidenib (USAN/INN)
        D11835 Vorasidenib citrate (USAN)
    L01XU Other antineoplastic agents (cont.)
    L01XX Other antineoplastic agents
      L01XX01 Amsacrine
        D02321 Amsacrine (USAN/INN)
      L01XX02 Asparaginase
        D02997 Asparaginase (USAN)
        D10517 Crisantaspase (JAN/INN)
      L01XX03 Altretamine
        D02841 Altretamine (USP/INN)
      L01XX05 Hydroxycarbamide
        D00341 Hydroxyurea (USP)
      L01XX07 Lonidamine
        D07257 Lonidamine (INN)
      L01XX08 Pentostatin
        D00155 Pentostatin (JAN/USAN/INN)
      L01XX10 Masoprocol
        D04862 Masoprocol (USAN/INN)
      L01XX11 Estramustine [DG:DG00724]
        D04066 Estramustine (USAN/INN)
        D02398 Estramustine phosphate sodium (USAN)
        D06397 Estramustine phosphate sodium hydrate (JAN)
      L01XX16 Mitoguazone
        D07258 Mitoguazone (INN)
      L01XX18 Tiazofurine
        D06130 Tiazofurin (USAN)
      L01XX23 Mitotane
        D00420 Mitotane (JAN/USP/INN)
      L01XX24 Pegaspargase
        D05387 Pegaspargase (JAN/USAN/INN)
      L01XX27 Arsenic trioxide
        D02106 Arsenic trioxide (JP19/USAN)
      L01XX29 Denileukin diftitox
        D03682 Denileukin diftitox (USAN/INN)
      L01XX33 Celecoxib
        D00567 Celecoxib (JP19/USP/INN)
      L01XX35 Anagrelide [DG:DG00727]
        D07455 Anagrelide (INN/BAN)
        D02933 Anagrelide hydrochloride (USP)
        D10255 Anagrelide hydrochloride hydrate (JAN)
      L01XX36 Oblimersen [DG:DG00728]
        D08290 Oblimersen (INN)
        D05216 Oblimersen sodium (USAN)
      L01XX40 Omacetaxine mepesuccinate
        D08956 Omacetaxine mepesuccinate (USAN)
      L01XX41 Eribulin
        D08914 Eribulin mesylate (USAN)
      L01XX44 Aflibercept
        D09574 Aflibercept (USAN/INN)
      L01XX52 Venetoclax
        D10679 Venetoclax (JAN/USAN/INN)
      L01XX53 Vosaroxin
        D08024 Vosaroxin (USAN)
      L01XX57 Plitidepsin
        D11032 Plitidepsin (INN)
      L01XX58 Epacadostat
        D11049 Epacadostat (JAN/USAN/INN)
      L01XX66 Selinexor
        D11222 Selinexor (USAN/INN)
      L01XX67 Tagraxofusp
        D11358 Tagraxofusp (USAN/INN)
      L01XX69 Lurbinectedin
        D11644 Lurbinectedin (USAN/INN)
      L01XX72 Tazemetostat [DG:DG03020]
        D11444 Tazemetostat (USAN/INN)
        D11485 Tazemetostat hydrobromide (JAN/USAN)
      L01XX73 Sotorasib
        D12055 Sotorasib (JAN/USAN)
      L01XX74 Belzutifan
        D11954 Belzutifan (JAN/USAN/INN)
      L01XX75 Tebentafusp
        D12296 Tebentafusp (USAN/INN)
      L01XX77 Adagrasib
        D12301 Adagrasib (USAN/INN)
      L01XX78 Navitoclax [DG:DG03204]
        D09935 Navitoclax (JAN/USAN/INN)
        D09936 Navitoclax dihydrochloride (USAN)
      L01XX79 Eflornithine [DG:DG00440]
        D07883 Eflornithine (INN)
        D00829 Eflornithine hydrochloride (USAN)
      L01XX80 Imetelstat [DG:DG03283]
        D09629 Imetelstat (USAN/INN)
        D09630 Imetelstat sodium (USAN)
      L01XX81 Nirogacestat [DG:DG03016]
        D10960 Nirogacestat (USAN/INN)
        D11453 Nirogacestat hydrobromide (USAN)
      L01XX82 Darinaparsin
        D08898 Darinaparsin (JAN/USAN)
      L01XX83 para-Toluenesulfonamide
      L01XX84 Pelabresib
        D12266 Pelabresib (USAN/INN)
      L01XX85 Idroxioleic acid [DG:DG03326]
        D12994 Idroxioleic acid (USAN/INN)
        D12995 Idroxioleate sodium (USAN)
      L01XX86 Calaspargase pegol
        D10096 Calaspargase pegol (USAN)
      L01XX87 Revumenib [DG:DG03279]
        D12728 Revumenib (USAN/INN)
        D12729 Revumenib citrate (USAN)
    L01XY Combinations of antineoplastic agents
      L01XY01 Cytarabine and daunorubicin
        D11390 Daunorubicin and cytarabine
      L01XY04 Bifikafusp alfa and onfekafusp alfa
L02 ENDOCRINE THERAPY
  L02A HORMONES AND RELATED AGENTS
    L02AA Estrogens
      L02AA01 Diethylstilbestrol [DG:DG00466]
        D00577 Diethylstilbestrol (USP/INN)
        D00946 Diethylstilbestrol diphosphate (USP)
        D07826 Hexestrol diphosphate sodium
      L02AA02 Polyestradiol phosphate
        D07434 Polyestradiol phosphate (INN)
      L02AA03 Ethinylestradiol [DG:DG00461]
        D00554 Ethinyl estradiol (USP)
        D07928 Ethinylestradiol propanesulfonate
      L02AA04 Fosfestrol [DG:DG00466]
        D00946 Diethylstilbestrol diphosphate (USP)
        D07826 Hexestrol diphosphate sodium
    L02AB Progestogens
      L02AB01 Megestrol [DG:DG00457]
        D08167 Megestrol (INN)
        D00952 Megestrol acetate (USP)
      L02AB02 Medroxyprogesterone [DG:DG00458]
        D08166 Medroxyprogesterone (INN)
        D00951 Medroxyprogesterone acetate (JP19/USP)
      L02AB03 Gestonorone
        D01159 Gestonorone caproate (JAN/USAN)
    L02AE Gonadotropin releasing hormone analogues
      L02AE01 Buserelin [DG:DG00729]
        D07259 Buserelin (INN)
        D01831 Buserelin acetate (JAN/USAN)
      L02AE02 Leuprorelin [DG:DG00730]
        D08113 Leuprolide (USAN)
        D00989 Leuprolide acetate (USP)
        D12337 Leuprolide mesylate (USAN)
      L02AE03 Goserelin [DG:DG00731]
        D04405 Goserelin (USAN/INN)
        D00573 Goserelin acetate (JP19/USP)
      L02AE04 Triptorelin [DG:DG00732]
        D06247 Triptorelin (USAN/INN)
        D06248 Triptorelin pamoate (USAN)
        D08649 Triptorelin acetate
      L02AE05 Histrelin [DG:DG00733]
        D02369 Histrelin (USAN/INN)
        D02116 Histrelin acetate
      L02AE51 Leuprorelin and bicalutamide
    L02AX Other hormones
  L02B HORMONE ANTAGONISTS AND RELATED AGENTS
    L02BA Anti-estrogens [DG:DG01585]
      L02BA01 Tamoxifen [DG:DG00734]
        D08559 Tamoxifen (INN)
        D00966 Tamoxifen citrate (JP19/USP)
      L02BA02 Toremifene [DG:DG00735]
        D08620 Toremifene (INN)
        D00967 Toremifene citrate (JAN/USAN)
      L02BA03 Fulvestrant
        D01161 Fulvestrant (JAN/USP/INN)
      L02BA04 Elacestrant [DG:DG03078]
        D11671 Elacestrant (USAN/INN)
        D11672 Elacestrant hydrochloride (USAN)
      L02BA05 Camizestrant
        D12049 Camizestrant (JAN/USAN)
    L02BB Anti-androgens [DG:DG01624]
      L02BB01 Flutamide
        D00586 Flutamide (JP19/USP/INN)
      L02BB02 Nilutamide
        D00965 Nilutamide (USAN/INN)
      L02BB03 Bicalutamide
        D00961 Bicalutamide (JP19/USP/INN)
      L02BB04 Enzalutamide
        D10218 Enzalutamide (JAN/USAN)
      L02BB05 Apalutamide
        D11040 Apalutamide (JAN/INN)
      L02BB06 Darolutamide
        D11045 Darolutamide (JAN/USAN/INN)
    L02BG Aromatase inhibitors [DG:DG01596]
      L02BG01 Aminoglutethimide
        D00574 Aminoglutethimide (USP/INN)
      L02BG02 Formestane
        D07260 Formestane (INN)
      L02BG03 Anastrozole
        D00960 Anastrozole (JP19/USP/INN)
      L02BG04 Letrozole
        D00964 Letrozole (JAN/USP/INN)
      L02BG05 Vorozole
        D03786 Vorozole (USAN/INN)
      L02BG06 Exemestane
        D00963 Exemestane (JAN/USP/INN)
    L02BX Other hormone antagonists and related agents
      L02BX01 Abarelix
        D02738 Abarelix (USAN/INN)
      L02BX02 Degarelix [DG:DG00736]
        D08901 Degarelix (INN/USAN)
        D08635 Degarelix acetate (USAN)
        D09400 Degarelix acetate (JAN)
      L02BX03 Abiraterone
        D09701 Abiraterone acetate (JAN/USP)
      L02BX04 Relugolix
        D10888 Relugolix (JAN/USAN/INN)
      L02BX53 Abiraterone and corticosteroids
L03 IMMUNOSTIMULANTS
  L03A IMMUNOSTIMULANTS
    L03AA Colony stimulating factors [DG:DG01753]
      L03AA02 Filgrastim
        D03235 Filgrastim (USP/INN)
      L03AA03 Molgramostim
        D05066 Molgramostim (USAN/INN)
      L03AA09 Sargramostim
        D05803 Sargramostim (USP/INN)
      L03AA10 Lenograstim
        D03247 Lenograstim (USAN/INN)
      L03AA12 Ancestim
        D02937 Ancestim (USAN/INN)
      L03AA13 Pegfilgrastim
        D06889 Pegfilgrastim (USAN/INN)
      L03AA14 Lipegfilgrastim
        D10242 Lipegfilgrastim (USAN)
      L03AA15 Balugrastim
        D10310 Balugrastim (USAN/INN)
      L03AA16 Empegfilgrastim
      L03AA17 Pegteograstim
        D11026 Pegteograstim (INN)
      L03AA18 Efbemalenograstim alfa
        D11986 Efbemalenograstim alfa (USAN/INN)
      L03AA19 Eflapegrastim
        D11188 Eflapegrastim (USAN/INN)
    L03AB Interferons [DG:DG01752]
      L03AB01 Interferon alfa natural
        D03305 Interferon alfa (NAMALWA) (JP19)
      L03AB02 Interferon beta natural
        D03304 Interferon beta (JAN)
      L03AB03 Interferon gamma [DG:DG00737]
        D00747 Interferon gamma-1b (USAN/INN)
        D03357 Interferon gamma-1a (genetical recombination) (JAN)
        D08805 Interferon gamma-n1 (JAN)
      L03AB04 Interferon alfa-2a
        D00745 Interferon alfa-2a (USAN/INN)
      L03AB05 Interferon alfa-2b
        D02745 Interferon alfa-2b (USAN)
      L03AB06 Interferon alfa-n1
        D04552 Interferon alfa-n1 (USAN)
      L03AB07 Interferon beta-1a
        D04554 Interferon beta-1a (USAN)
      L03AB08 Interferon beta-1b
        D00746 Interferon beta-1b (USAN/INN)
      L03AB09 Interferon alfacon-1
        D02744 Interferon alfacon-1 (USAN/INN)
      L03AB10 Peginterferon alfa-2b
        D02748 Peginterferon alfa-2b (USAN/INN)
      L03AB11 Peginterferon alfa-2a
        D02747 Peginterferon alfa-2a (USAN/INN)
      L03AB12 Albinterferon alfa-2b
        D08844 Albinterferon alfa-2b (USAN)
      L03AB13 Peginterferon beta-1a
        D10483 Peginterferon beta-1a (USAN/INN)
      L03AB14 Cepeginterferon alfa-2b
      L03AB15 Ropeginterferon alfa-2b
        D11027 Ropeginterferon alfa-2b (INN)
      L03AB16 Peginterferon alfacon-2
        D12248 Peginterferon alfacon-2 (INN)
      L03AB17 Sampeginterferon beta-1a
      L03AB60 Peginterferon alfa-2b, combinations
      L03AB61 Peginterferon alfa-2a, combinations
    L03AC Interleukins
      L03AC01 Aldesleukin
        D00748 Aldesleukin (USAN/INN)
      L03AC02 Oprelvekin
        D05266 Oprelvekin (USAN/INN)
      L03AC03 Nogapendekin alfa and inbakicept
        D12888 Nogapendekin alfa inbakicept
    L03AX Other immunostimulants
      L03AX01 Lentinan
        D01695 Lentinan (JAN)
      L03AX02 Roquinimex
        D05756 Roquinimex (USAN/INN)
      L03AX03 BCG vaccine
        D06466 Freeze-dried BCG for intravesical use
      L03AX04 Pegademase
        D05384 Pegademase bovine (USAN)
      L03AX05 Pidotimod
        D07261 Pidotimod (INN)
      L03AX07 Poly I:C
      L03AX08 Poly ICLC
      L03AX09 Thymopentin
        D06117 Thymopentin (USAN/INN)
      L03AX10 Immunocyanin
      L03AX11 Tasonermin
        D08562 Tasonermin (INN)
      L03AX12 Melanoma vaccine
      L03AX13 Glatiramer acetate
        D04318 Glatiramer acetate (JAN/USAN)
      L03AX14 Histamine dihydrochloride
        D04444 Histamine dihydrochloride (USAN)
      L03AX15 Mifamurtide
        D06619 Mifamurtide (USAN)
      L03AX16 Plerixafor
        D08971 Plerixafor (JAN/USAN/INN)
      L03AX17 Sipuleucel-T
        D06644 Sipuleucel-T (USP)
      L03AX18 Cridanimod
        D10507 Cridanimod (INN)
      L03AX19 Dasiprotimut-T
      L03AX21 Elapegademase
        D11017 Elapegademase (USAN/INN)
      L03AX22 Leniolisib [DG:DG02927]
        D11158 Leniolisib (USAN/INN)
        D11159 Leniolisib phosphate (JAN/USAN)
      L03AX23 Motixafortide [DG:DG03214]
        D12281 Motixafortide (USAN/INN)
        D12282 Motixafortide acetate (USAN)
      L03AX24 Mavorixafor
        D11510 Mavorixafor (USAN)
      L03AX25 Thymalfasin
        D06116 Thymalfasin (USAN/INN)
L04 IMMUNOSUPPRESSANTS
  L04A IMMUNOSUPPRESSANTS
    L04AA Selective immunosuppressants
      L04AA03 Antilymphocyte immunoglobulin (horse)
      L04AA04 Antithymocyte immunoglobulin (rabbit)
        D09190 Anti-human thymocyte immunoglobulin, rabbit (JAN)
      L04AA06 Mycophenolic acid [DG:DG00739]
        D05096 Mycophenolic acid (USAN/INN)
        D00752 Mycophenolate mofetil (JAN/USP)
        D05094 Mycophenolate mofetil hydrochloride (USAN)
        D05095 Mycophenolate sodium (USP)
      L04AA15 Alefacept
        D02800 Alefacept (USAN/INN)
      L04AA19 Gusperimus [DG:DG00740]
        D08032 Gusperimus (INN)
        D01566 Gusperimus trihydrochloride (USAN)
      L04AA22 Abetimus
        D03204 Abetimus sodium (USAN)
      L04AA24 Abatacept
        D03203 Abatacept (USAN/INN)
      L04AA28 Belatacept
        D03222 Belatacept (USAN/INN)
      L04AA32 Apremilast
        D08860 Apremilast (JAN/USAN)
      L04AA40 Cladribine
        D01370 Cladribine (JAN/USP/INN)
      L04AA41 Imlifidase
        D11470 Imlifidase (USAN/INN)
      L04AA48 Belumosudil [DG:DG03109]
        D11815 Belumosudil (USAN)
        D11816 Belumosudil mesylate (USAN)
      L04AA60 Remibrutinib
        D12285 Remibrutinib (JAN/USAN/INN)
      L04AA61 Nerandomilast
        D12975 Nerandomilast (JAN/USAN/INN)
      L04AA62 Tolebrutinib
        D12213 Tolebrutinib (JAN/USAN/INN)
    L04AB Tumor necrosis factor alpha (TNF-alpha) inhibitors [DG:DG01936]
      L04AB01 Etanercept
        D00742 Etanercept (USAN/INN)
      L04AB02 Infliximab
        D02598 Infliximab (USAN/INN)
      L04AB03 Afelimomab
        D07436 Afelimomab (INN)
      L04AB04 Adalimumab
        D02597 Adalimumab (USAN/INN)
      L04AB05 Certolizumab pegol
        D03441 Certolizumab pegol (USAN/INN)
      L04AB06 Golimumab
        D04358 Golimumab (USAN/INN)
      L04AB07 Opinercept
        D11703 Opinercept (INN)
    L04AC Interleukin inhibitors [DG:DG02019]
      L04AC01 Daclizumab
        D03639 Daclizumab (USAN/INN)
      L04AC02 Basiliximab
        D03058 Basiliximab (USAN/INN)
      L04AC03 Anakinra
        D02934 Anakinra (USAN/INN)
      L04AC04 Rilonacept
        D06635 Rilonacept (USAN/INN)
      L04AC05 Ustekinumab
        D09214 Ustekinumab (USAN/INN)
      L04AC07 Tocilizumab
        D02596 Tocilizumab (USAN/INN)
      L04AC08 Canakinumab
        D09315 Canakinumab (USAN/INN)
      L04AC09 Briakinumab
        D09588 Briakinumab (USAN/INN)
      L04AC10 Secukinumab
        D09967 Secukinumab (USAN/INN)
      L04AC11 Siltuximab
        D09669 Siltuximab (USAN/INN)
      L04AC12 Brodalumab
        D10061 Brodalumab (USAN)
      L04AC13 Ixekizumab
        D10071 Ixekizumab (USAN)
      L04AC14 Sarilumab
        D10161 Sarilumab (USAN)
      L04AC15 Sirukumab
        D10080 Sirukumab (USAN)
      L04AC16 Guselkumab
        D10438 Guselkumab (USAN/INN)
      L04AC17 Tildrakizumab
        D10400 Tildrakizumab (USAN)
      L04AC18 Risankizumab
        D11052 Risankizumab (USAN/INN)
      L04AC19 Satralizumab
        D11079 Satralizumab (USAN/INN)
      L04AC20 Netakimab
      L04AC21 Bimekizumab
        D11550 Bimekizumab (USAN/INN)
      L04AC22 Spesolimab
        D12066 Spesolimab (USAN/INN)
      L04AC23 Olokizumab
        D12487 Olokizumab (INN)
      L04AC24 Mirikizumab
        D11123 Mirikizumab (USAN/INN)
      L04AC25 Levilimab
        D12748 Levilimab (INN)
      L04AC26 Goflikicept
      L04AC27 Cendakimab
        D11843 Cendakimab (USAN/INN)
    L04AD Calcineurin inhibitors [DG:DG03129]
      L04AD01 Ciclosporin
        D00184 Cyclosporine (USP)
      L04AD02 Tacrolimus [DG:DG00439]
        D08556 Tacrolimus (INN)
        D00107 Tacrolimus (USP/INN)
      L04AD03 Voclosporin
        D09033 Voclosporin (JAN/USAN/INN)
    L04AE Sphingosine-1-phosphate (S1P) receptor modulators
      L04AE01 Fingolimod [DG:DG00741]
        D10001 Fingolimod (INN)
        D04187 Fingolimod hydrochloride (JAN/USAN)
      L04AE02 Ozanimod [DG:DG02827]
        D10968 Ozanimod (USAN/INN)
        D10967 Ozanimod hydrochloride (JAN/USAN)
      L04AE03 Siponimod [DG:DG03018]
        D11460 Siponimod (USAN/INN)
        D11072 Siponimod fumarate (USAN)
      L04AE04 Ponesimod
        D11215 Ponesimod (USAN/INN)
      L04AE05 Etrasimod [DG:DG02444]
        D10930 Etrasimod (USAN)
        D10931 Etrasimod arginine (USAN)
    L04AF Janus-associated kinase (JAK) inhibitors
      L04AF01 Tofacitinib [DG:DG00742]
        D09970 Tofacitinib (USAN)
        D09783 Tofacitinib citrate (JAN/USAN)
      L04AF02 Baricitinib
        D10308 Baricitinib (JAN/USAN/INN)
      L04AF03 Upadacitinib [DG:DG02829]
        D10994 Upadacitinib (USAN/INN)
        D10995 Upadacitinib tartrate (USAN)
        D11048 Upadacitinib hydrate (JAN)
      L04AF04 Filgotinib [DG:DG01991]
        D10871 Filgotinib (USAN/INN)
        D10872 Filgotinib hydrochloride (USAN)
        D11106 Filgotinib maleate (JAN/USAN)
      L04AF05 Itacitinib [DG:DG02833]
        D10944 Itacitinib (USAN/INN)
        D10945 Itacitinib adipate (JAN/USAN)
      L04AF06 Peficitinib [DG:DG01853]
        D10653 Peficitinib (USAN/INN)
        D10721 Peficitinib hydrobromide (JAN/USAN)
      L04AF07 Deucravacitinib
        D11817 Deucravacitinib (JAN/USAN)
      L04AF08 Ritlecitinib
        D11970 Ritlecitinib tosylate (USAN)
      L04AF09 Deuruxolitinib [DG:DG03114]
        D11866 Deuruxolitinib (USAN)
        D11867 Deuruxolitinib phosphate (USAN)
    L04AG Monoclonal antibodies
      L04AG01 Muromonab-CD3
        D05092 Muromonab-CD3 (JAN/USAN/INN)
      L04AG02 Efalizumab
        D03959 Efalizumab (USAN/INN)
      L04AG03 Natalizumab
        D06886 Natalizumab (USAN/INN)
      L04AG04 Belimumab
        D03068 Belimumab (USAN)
      L04AG05 Vedolizumab
        D08083 Vedolizumab (USAN)
      L04AG06 Alemtuzumab
        D02802 Alemtuzumab (USAN/INN)
      L04AG07 Begelomab
      L04AG08 Ocrelizumab
        D05218 Ocrelizumab (USAN)
      L04AG09 Emapalumab
        D11120 Emapalumab (USAN/INN)
      L04AG10 Inebilizumab
        D11757 Inebilizumab (USAN/INN)
      L04AG11 Anifrolumab
        D11082 Anifrolumab (USAN)
      L04AG12 Ofatumumab
        D09314 Ofatumumab (USAN/INN)
      L04AG13 Teprotumumab
        D09680 Teprotumumab (USAN/INN)
